Possible Homo sapiens genes, matched automatically to the figure's text: NELFCD, IL17A, IL13, IL4, IL10, MRC1, SMAD3

Caption: Schematic illustration showing the possible mechanism by which adrenomedullin promotes tissue repair and regeneration following the inflammatory response in EAU mice. In the EAU model, the AM-RAMP2 system is thought to exert anti-inflammatory effects and promote tissue repair by activating Tregs and M2 macrophages, thereby contributing to the improvement of disease pathology. Exogenous administration of AM reduced the expression of IFN-γ and IL-17, which are produced by Th1 and Th17 cells, respectively. In contrast, the expression of IL-13, a cytokine derived from Th2 cells, and IL-10, an anti-inflammatory cytokine derived from Tregs, was increased. Furthermore, M2 macrophages may promote tissue repair by activating the TGF-β–Smad3 signaling pathway
Paper: Adrenomedullin-RAMP2 System Modulates Inflammation and Tissue Repair in Experimental Autoimmune Uveitis Via T-Cell and M2 Macrophage Regulation. Yorishige Matsuda, et al. Invest Ophthalmol Vis Sci. 2025 Jun;66(6). PMC12147046, F7
Pathway figure: Schematic illustration showing the possible mechanism by which adrenomedullin promotes tissue repair and regeneration following the inflammatory response in EAU mice
